Pathway figure: Diagrammatic representation of the BZR1-co-purified proteins identified in this study and their binding positions
Paper: Identification of BZR1-interacting Proteins as Potential Components of the Brassinosteroid Signaling Pathway in Arabidopsis Through Tandem Affinity Purification . Chunming Wang, et al. Mol Cell Proteomics. 2013 Dec;12(12):3653-3665. PMC3861714, F6
Candidate Homo sapiens genes, from OCR of the figure and alias matching: BIN2

Caption: Diagrammatic representation of the BZR1-co-purified proteins identified in this study and their binding positions. 14–3-3, PP2A, and BIN2 (in green) are known BZR1-binding proteins. CYSB, HDA19, and MKK5 (in red) were shown by in vitro and in vivo experiments to be new BZR1-binding proteins. CAMTA5, UBP12, CYP59, MAPK4, RH8, RD21A, and RD21B (in yellow) were shown by in vitro experiments to be BZR1-interacting proteins. BSK1 and SYTA (in pink) interact indirectly with BZR1. The BZR1-binding regions for the interacting proteins are given above the bar.
